labdatriene synthase
Rhea reaction RHEA:32151

Enzyme classification: EC 4.2.3.99, labdatriene synthase
Equation: 9alpha-copalyl diphosphate = (12E)-9alpha-labda-8(17),12,14-triene + diphosphate
Participants:
- 9alpha-copalyl diphosphate [5α,9β,10α-labda-8(20),13-dien-15-yl diphosphate(3−)]: CHEBI:58622; formula C20H33O7P2, charge -3; SMILES C=C1CC[C@H]2C(C)(C)CCC[C@]2(C)[C@@H]1CC/C(C)=C/COP(=O)([O-])OP(=O)([O-])[O-]
- (12E)-9alpha-labda-8(17),12,14-triene [syn-labda-8(17),12E,14-triene]: CHEBI:63707; formula C20H32, charge 0; SMILES C=C/C(C)=C/C[C@@H]1C(=C)CC[C@H]2C(C)(C)CCC[C@]12C
- diphosphate [diphosphate(3−)]: CHEBI:33019; formula HO7P2, charge -3; SMILES O=P([O-])([O-])OP(=O)([O-])O
Reaction SMILES (left to right): [H][C@@]12CCC(=C)[C@@H](CC/C(C)=C/COP(=O)([O-])OP(=O)([O-])[O-])[C@@]1(C)CCCC2(C)C>>[H][C@@]12CCC(=C)[C@@H](C/C=C(\C)C=C)[C@@]1(C)CCCC2(C)C.O=P([O-])([O-])OP(=O)([O-])O
Status: approved, chemically balanced.
Cross-references: MetaCyc RXN-12834; KEGG R09899

Enzymes curated in Swiss-Prot (1 proteins, 1 organisms):
- Oryza sativa subsp. japonica (Rice): KSL10, Ent-sandaracopimara-8(14),15-diene synthase, chloroplastic (Q2QQJ5; physiological direction left-to-right; experimental; PMID:21323642)

Literature: PMID:21323642
